Demethylluteothin
KEGG compound C22086

Properties:
  Formula: C21H23NO5
  Exact mass: 369.1576
  Mol weight: 369.41

Reactions:
  S-Adenosyl-L-methionine + Demethylluteothin <=> S-Adenosyl-L-homocysteine + Luteothin (R12336, EC 2.1.1.353)
  4-Nitrobenzoyl-CoA + Malonyl-CoA + 4 (S)-Methylmalonyl-CoA + 4 NADPH + 4 H+ <=> Demethylluteothin + 5 CO2 + 6 CoA + 4 NADP+ + 3 H2O (R12467, EC 2.3.1.289)

Cross-references:
  PubChem: 384585144
